Organism: Homo sapiens
Source: DIANA-TarBase

Experimentally supported targets (364):
AAK1, ABL1, ACADVL, ACTN4, ADARB1, ADGRG1, ADSS2, AEBP1, AFF4, AGO2, AHCYL1, AKAP12, AKT1, AKT1S1, ANLN, AR, ARF3, ARF6, ARHGAP1, ARHGAP35, ARHGEF12, ARHGEF17, ARPC1B, ASB8, ASH2L,
ATG13, ATG16L1, ATL3, ATN1, ATP2B4, ATP6V1F, ATXN2, BAG3, BAP1, BAZ2A, BCAR3, BCL6B, BCL9L, BCR, BICRAL, BLTP2, BMF, BRD2, BRD4, BRD8, BTRC, C21orf58, CALM2, CALM3, CAMTA2,
CANX, CCDC88C, CDCA5, CELF1, CERS2, CHID1, CHP1, CLU, CNPPD1, CNRIP1, COASY, COL4A2, CORO1C, CRIM1, CRIP2, CSE1L, CSNK1A1, CTBP2, CTNNA1, CTPS2, CTSC, CTSF, DCTN1, DCTPP1, DDB1,
DDX24, DIPK1B, DLC1, DNAJB11, DOT1L, DUSP14, DUSP2, DYNC1H1, DYRK1B, E2F4, ECE1, ECPAS, EHD1, EHD4, EIF4A2, EIF4G1, EPAS1, EPHB4, ETF1, EWSR1, FAM78A, FAT2, FDPS, FGD5, FKBP15,
FKBP4, FKRP, FLNB, FMNL3, FRMD4A, FTSJ1, FZD4, G6PD, GATAD2A, GBE1, GBF1, GCC1, GCKR, GET4, GFOD1, GLIS2, GPC1, GPSM3, GRB2, H1-2, H1-3, H1-4, H1-5, H3C10, HADHA,
HCFC1, HIF1AN, HIP1, HIPK1, HNRNPA0, HPS1, HSP90AB1, HSPBP1, HUWE1, IFITM2, IGF1R, IL4R, IMPDH1, INTS11, INTS3, IPO5, IRF2BP2, ISG15, KBTBD2, KCTD12, KDM1A, KDM3B, KEAP1, KIAA1549L, KMT2D,
LAMC1, LARP1, LMNB2, LRRC8A, LTBP1, MAGED2, MAP1B, MAP4, MAP7D1, MAPK3, MAST2, MAST4, MAVS, MAZ, MDM2, MEA1, MED16, MEF2A, MEX3A, MGAT2, MGAT4B, MLEC, MMP2, MORF4L2, MOV10,
MRPS12, MRPS27, MTA1, MYCBP2, MYO10, MYO5A, MYOF, N4BP1, N4BP3, NASP, NAV1, NDUFS1, NDUFS2, NECAP2, NEDD9, NELFCD, NEU3, NF2, NFATC4, NHP2, NPEPPS, NR2F2, NRBP1, NRN1, NRP1,
NSD2, NUBP2, NUCKS1, NUFIP2, NUMA1, NUMB, NUP62, OAS3, OSBP2, PABPC3, PAQR3, PCDH10, PDAP1, PDCD4, PDLIM5, PEDS1, PHACTR2, PHLDB2, PIEZO1, PLCG1, PLPPR2, POLG, POLR2D, POMGNT1, POU2F2,
PPARG, PPM1G, PPP1R15A, PPP2R5A, PRC1, PRDM1, PRELID1, PREX2, PRKCSH, PRRC2B, PSAP, PSMC4, PTPN1, PTPRM, RAB1B, RAD23B, RAI14, RALBP1, RBM14, RBPMS2, REPIN1, RERE, RHNO1, RHOA, RIPK1,
RIPOR1, RLIM, RNF217, RNPEP, RPS16, RPS2, RPS6, RRBP1, RTEL1, S100A6, SAMD1, SCAMP4, SCARA3, SCARB1, SCD, SEC23A, SFPQ, SFRP1, SH2B3, SH3BP4, SH3BP5, SH3GL1, SH3PXD2B, SHC1, SHMT2,
SLC35F5, SLC39A9, SLC7A6OS, SMAD1, SMARCB1, SMARCC2, SMTN, SNRNP200, SNU13, SPARC, SPIN1, SRCAP, SRRM2, SRSF10, SSH2, STARD8, STK10, STK17A, SULF2, SURF4, SWAP70, TACC1, TARBP2, TBC1D20, TBC1D9,
TBCD, TCF7L2, TEX101, TGFB1I1, THOP1, TJP2, TK2, TLE1, TLK2, TM9SF1, TMEM181, TMEM94, TNFRSF1B, TOP2A, TOP6BL, TPM1, TRIB2, TRIM62, TRIM8, TTYH3, TUBB2A, TUBB3, TUBB4B, TUBB6, TUFM,
TULP4, TXN2, UBE2N, UBE4B, UBQLN4, UBR4, UBXN6, UGGT1, USF2, USP10, VAMP7, VARS1, VHL, VPS13B, VPS16, WWTR1, YARS1, ZBTB32, ZBTB4, ZFHX3, ZFR, ZKSCAN4, ZMAT3, ZMIZ1, ZNF205,
ZNF358, ZNF362, ZNF436, ZNF496, ZNF513, ZNF544, ZNF581, ZNF629, ZNF672, ZNF787, ZNF90, ZNHIT3, ZYX, ZZEF1

microRNA: hsa-miR-27a-5p
